MNXR134693: reaction in the MetaNetX namespace

Reaction: glycine = alpha-Amino acid
Not balanced or not checked.
Compounds:
- glycine (MNXM29; chebi:57305), C2H5NO2, charge 0, SMILES [NH3+]CC(=O)[O-]
- alpha-Amino acid (MNXM735847; seedM:cpd03077), C2H4NO2*, charge 0, SMILES [*]C([NH3+])C(=O)[O-]

The same reaction in each source database:
- ModelSEED rxn04467: Glycine = H+ + alpha-Amino acid
